UDP-glucuronosyltransferase 2A1 (UGT2A1, UniProt Q9Y4X1)

Organism: Homo sapiens
EC: 2.4.1.17

Function
UDP-glucuronosyltransferases catalyze phase II biotransformation reactions in which lipophilic substrates are conjugated with glucuronic acid to increase water solubility and enhance excretion. They are of major importance in the conjugation and subsequent elimination of potentially toxic xenobiotics and endogenous compounds. Active on odorants and seems to be involved in olfaction; it could help clear lipophilic odorant molecules from the sensory epithelium.